L20_leader regulon
Staphylococcus capitis SK14, RegPrecise 3

Biological process: Ribosome biogenesis
Regulator family: RF00558
Regulog: L20_leader - Staphylococcaceae
Regulator type: RNA regulatory element
Size: 3 genes in 1 operons
Method: comparative genomics reconstruction; positions are relative to the first gene's start codon

Regulated operons:
- infC-rpmI-rplT. Element: GAACCAAGTAGAAGC... at -150 (score 81.6). Genes: infC (STACA0001_2347): Translation initiation factor 3; rpmI (STACA0001_2348): LSU ribosomal protein L35p; rplT (STACA0001_2349): LSU ribosomal protein L20p.
